Nitrogen metabolism in Thermotoga maritima MSB8
Subsystem of Published model T_Maritima, a genome-scale metabolic model of Thermotoga maritima MSB8. It holds 1 reaction and 1 gene.
The model file names no subsystems; reactions are grouped by the subsystem or pathway that their identifiers have in BiGG, VMH, KEGG or MetaCyc, so a group may be only a fragment of its pathway.

1. glycine cleavage system, cytosol (GLYCL_2), EC 1.4.4.2, 1.8.1.4, 2.1.2.10
   CO2 + 5,10-Methylenetetrahydrofolate + NADH + Ammonium -> Glycine + NAD+ + 5,6,7,8-Tetrahydrofolate  (cytoplasm)
   Genes: TM_0211